Pathway figure: Putative model for the intracellular signaling pathways involved in NPY-induced VSMC proliferation
Paper: Interactions of multiple signaling pathways in neuropeptide Y-mediated bimodal vascular smooth muscle cell growth. Jennifer Pons, et al. Can J Physiol Pharmacol. ;86(7):438-448. PMC2923562, F7

Caption: Putative model for the intracellular signaling pathways involved in NPY-induced VSMC proliferation. NPY stimulates VSMC proliferation at concentrations ranging from 10−14 to 10−7 mol·L−1, in a characteristic bimodal fashion with 2 growth peaks — high-affinity (below known NPY receptor Kds) and low-affinity (10−9–10−7 mol·L−1). At all concentrations, NPY activates Gi/o proteins, which stimulate 2 major signaling pathways: Y1 receptor-mediated PLC activation and Y1 and Y5 receptor-mediated inhibition of adenylyl cyclase. PLC activation leads to the increase in intracellular calcium, mainly by extracellular calcium influx, but possibly also by its mobilization from intracellular stores. Increase in calcium activates PKC, which stimulates the Ras–Raf–MEK–ERK1/2 cascade, and CaMKII, which facilitates this by direct interactions with Raf-1. Decrease in adenylyl cyclase activity and cAMP level inhibits PKA and, as a consequence, blocks its inhibitory effects on the Ras and Raf proteins. This pathway is particularly important at low concentrations of NPY, where Y5-dependent PKA inhibition provides additional amplification of Y1 receptor-mediated mitogenic signal.
